References for The Formate-Nitrite Transporter (FNT) Family (TC 1.A.16)

Andrews, S.C., B.C. Berks, J. McClay, A. Ambler, M.A. Quail, P. Golby, and J.R. Guest. (1997). A 12-cistron Escherichia coli operon (hyf) encoding a putative proton-translocating formate hydrogenlyase system. Microbiology 143(Pt11): 3633-3647.
Atkovska, K. and J.S. Hub. (2017). Energetics and mechanism of anion permeation across formate-nitrite transporters. Sci Rep 7: 12027.
Bader, A. and E. Beitz. (2020). Transmembrane Facilitation of Lactate/H Instead of Lactic Acid Is Not a Question of Semantics but of Cell Viability. Membranes (Basel) 10:.
Czyzewski, B.K. and D.N. Wang. (2012). Identification and characterization of a bacterial hydrosulphide ion channel. Nature 483: 494-497.
Davies, H., B. Bergmann, P. Walloch, C. Nerlich, C. Hansen, S. Wittlin, T. Spielmann, M. Treeck, and E. Beitz. (2023). The Lactate/H Transporter PfFNT Is Essential and Druggable. Antimicrob. Agents Chemother. e0035623. [Epub: Ahead of Print]
Doberenz, C., M. Zorn, D. Falke, D. Nannemann, D. Hunger, L. Beyer, C.H. Ihling, J. Meiler, A. Sinz, and R.G. Sawers. (2014). Pyruvate formate-lyase interacts directly with the formate channel FocA to regulate formate translocation. J. Mol. Biol. 426: 2827-2839.
Falke, D., C. Doberenz, D. Hunger, and R.G. Sawers. (2016). The glycyl-radical enzyme 2-ketobutyrate formate-lyase, TdcE, interacts specifically with the formate-translocating FNT-channel protein FocA. Biochem Biophys Rep 6: 185-189.
Falke, D., K. Schulz, C. Doberenz, L. Beyer, H. Lilie, B. Thiemer, and R.G. Sawers. (2010). Unexpected oligomeric structure of the FocA formate channel of Escherichia coli : a paradigm for the formate-nitrite transporter family of integral membrane proteins. FEMS Microbiol. Lett. 303: 69-75.
Golldack, A., B. Henke, B. Bergmann, M. Wiechert, H. Erler, A. Blancke Soares, T. Spielmann, and E. Beitz. (2017). Substrate-analogous inhibitors exert antimalarial action by targeting the Plasmodium lactate transporter PfFNT at nanomolar scale. PLoS Pathog 13: e1006172.
Hapuarachchi, S.V., S.A. Cobbold, S.H. Shafik, A.S. Dennis, M.J. McConville, R.E. Martin, K. Kirk, and A.M. Lehane. (2017). The Malaria Parasite''s Lactate Transporter PfFNT Is the Target of Antiplasmodial Compounds Identified in Whole Cell Phenotypic Screens. PLoS Pathog 13: e1006180.
Helmstetter, F., P. Arnold, B. Höger, L.M. Petersen, and E. Beitz. (2019). Formate-nitrite transporters carrying nonprotonatable amide amino acids instead of a central histidine maintain pH-dependent transport. J. Biol. Chem. 294: 623-631.
Hunger, D., M. Röcker, D. Falke, H. Lilie, and R.G. Sawers. (2017). The C-terminal Six Amino Acids of the FNT Channel FocA Are Required for Formate Translocation But Not Homopentamer Integrity. Front Microbiol 8: 1616.
Jia, W., N. Tovell, S. Clegg, M. Trimmer, and J. Cole. (2009). A single channel for nitrate uptake, nitrite export and nitrite uptake by Escherichia coli NarU and a role for NirC in nitrite export and uptake. Biochem. J. 417: 297-304.
Kammel, M., O. Trebbin, and R.G. Sawers. (2022). Interplay between the Conserved Pore Residues Thr-91 and His-209 Controls Formate Translocation through the FocA Channel. Microb Physiol. [Epub: Ahead of Print]
Kuzminov, A. and F.W. Stahl. (1997). Stability of linear DNA in recA mutant Escherichia coli cells reflects ongoing chromosomal DNA degradation. J. Bacteriol. 179: 880-888.
Lü, W., J. Du, T. Wacker, E. Gerbig-Smentek, S.L. Andrade, and O. Einsle. (2011). pH-dependent gating in a FocA formate channel. Science 332: 352-354.
Lyu, M., C.C. Su, J.W. Kazura, and E.W. Yu. (2021). Structural basis of transport and inhibition of the Plasmodium falciparum transporter PfFNT. EMBO Rep e51628. [Epub: Ahead of Print]
Moraes, T.F. and R.A. Reithmeier. (2012). Membrane transport metabolons. Biochim. Biophys. Acta. 1818: 2687-2706.
Mukherjee, M., M. Vajpai, and R. Sankararamakrishnan. (2017). Anion-selective Formate/nitrite transporters: taxonomic distribution, phylogenetic analysis and subfamily-specific conservation pattern in prokaryotes. BMC Genomics 18: 560.
Nakata, K., M.M. Koh, T. Tsuchido, and Y. Matsumura. (2010). All genomic mutations in the antimicrobial surfactant-resistant mutant, Escherichia coli OW66, are involved in cell resistance to surfactant. Appl. Microbiol. Biotechnol. 87: 1895-1905.
Nölling, J. and J.N. Reeve. (1997). Growth- and substrate-dependent transcription of the formate dehydrogenase (fdhCAB) operon in Methanobacterium thermoformicicum Z-245. J. Bacteriol. 179: 899-908.
Park, J.S., S.J. Lee, H.G. Rhie, and H.S. Lee. (2008). Characterization of a chromosomal nickel resistance determinant from Klebsiella oxytoca CCUG 15788. J Microbiol Biotechnol 18: 1040-1043.
Pinske, C. and R.G. Sawers. (2016). Anaerobic Formate and Hydrogen Metabolism. EcoSal Plus 7:.
Pui, C.H., W.M. Crist, and A.T. Look. (1990). Biology and clinical significance of cytogenetic abnormalities in childhood acute lymphoblastic leukemia. Blood 76: 1449-1463.
Rycovska-Blume, A., W. Lü, S. Andrade, K. Fendler, and O. Einsle. (2015). Structural and Functional Studies of NirC from Salmonella typhimurium. Methods Enzymol 556: 475-497.
Schmidt, J.D.R. and E. Beitz. (2022). Mutational widening of constrictions in a formate-nitrite/H transporter enables aquaporin-like water permeability and proton conductance. J. Biol. Chem. 298: 101513.
Unkles, S.E., K.L. Hawker, C. Grieve, E.I. Campbell, P. Montague, and J.R. Kinghorn. (1991). crnA encodes a nitrate transporter in Aspergillus nidulans. Proc. Natl. Acad. Sci. USA 88: 204-208.
Unkles, S.E., V.F. Symington, Z. Kotur, Y. Wang, M.Y. Siddiqi, J.R. Kinghorn, and A.D. Glass. (2011). Physiological and biochemical characterization of AnNitA, the Aspergillus nidulans high-affinity nitrite transporter. Eukaryot. Cell. 10: 1724-1732.
Waight, A.B., J. Love, and D.N. Wang. (2010). Structure and mechanism of a pentameric formate channel. Nat Struct Mol Biol 17: 31-37.
Wang, Y., Y. Huang, J. Wang, C. Cheng, W. Huang, P. Lu, Y.N. Xu, P. Wang, N. Yan, and Y. Shi. (2009). Structure of the formate transporter FocA reveals a pentameric aquaporin-like channel. Nature 462: 467-472.
Wiechert, M., H. Erler, A. Golldack, and E. Beitz. (2017). A widened substrate selectivity filter of eukaryotic formate-nitrite transporters enables high-level lactate conductance. FEBS J. 284: 2663-2673.
Wood, G.E., A.K. Haydock, and J.A. Leigh. (2003). Function and regulation of the formate dehydrogenase genes of the methanogenic archaeon Methanococcus maripaludis. J. Bacteriol. 185: 2548-2554.